L-tryptophan biosynthesis in Camptotheca acuminata (Happy tree)

Class: Amino-acid biosynthesis

Sub-pathway: L-tryptophan from chorismate
Step 5 of 5: Tryptophan synthase beta chain 2, chloroplastic, gene TSB, UniProt O50046, EC 4.2.1.20
  (1S,2R)-1-C-(indol-3-yl)glycerol 3-phosphate + L-serine = D-glyceraldehyde 3-phosphate + L-tryptophan + H2O [RHEA:10532]
  Cofactors: pyridoxal 5'-phosphate
  Location: Plastid, chloroplast
